aromatic-amino-acid transaminase
KEGG ortholog K00832
Symbol: tyrB
EC: 2.6.1.57

## Reactions catalysed
L-Phenylalanine + 2-Oxoglutarate <=> Phenylpyruvate + L-Glutamate (R00694)
L-Tyrosine + 2-Oxoglutarate <=> 3-(4-Hydroxyphenyl)pyruvate + L-Glutamate (R00734)
Oxaloacetate + L-Arogenate <=> L-Aspartate + Prephenate (R01731)
4-Methylthio-2-oxobutanoic acid + L-Glutamate <=> L-Methionine + 2-Oxoglutarate (R07396)
(2S,3S)-3-Methylphenylalanine + 2-Oxoglutarate <=> (3S)-2-Oxo-3-phenylbutanoate + L-Glutamate (R10845)

## Pathways
Cysteine and methionine metabolism (map00270)
Tyrosine metabolism (map00350)
Phenylalanine metabolism (map00360)
Phenylalanine, tyrosine and tryptophan biosynthesis (map00400)
Novobiocin biosynthesis (map00401)
Isoquinoline alkaloid biosynthesis (map00950)
Tropane, piperidine and pyridine alkaloid biosynthesis (map00960)
Metabolic pathways (map01100)
Biosynthesis of secondary metabolites (map01110)
Biosynthesis of amino acids (map01230)

## Modules
Phenylalanine biosynthesis, chorismate => phenylpyruvate => phenylalanine (M00024)
Tyrosine biosynthesis, chorismate => HPP => tyrosine (M00025)
Methionine salvage pathway (M00034)
Tyrosine biosynthesis, chorismate => arogenate => tyrosine (M00040)
Tyrosine degradation, tyrosine => homogentisate (M00044)

## Functional classification
KEGG Orthology (KO) > Brite Hierarchies > Protein families: metabolism > Amino acid related enzymes
Enzymes > 2. Transferases > 2.6  Transferring nitrogenous groups > 2.6.1  Transaminases > 2.6.1.57  aromatic-amino-acid transaminase
Amino acid related enzymes > Aminotransferase (transaminase) > Class I

## Genes in model organisms
Escherichia coli K-12 MG1655: tyrB
Pseudomonas aeruginosa PAO1: phhC, PA3139

## Cross-references
COG: COG1448
GO: 0008793

## References
Kuramitsu S et al. Aromatic amino acid aminotransferase of Escherichia coli: nucleotide sequence of the tyrB gene. Biochem Biophys Res Commun 133:134-9 (1985) PMID:3907634
Huang YT et al. In vitro characterization of enzymes involved in the synthesis of nonproteinogenic residue (2S,3S)-beta-methylphenylalanine in glycopeptide antibiotic mannopeptimycin. Chembiochem 10:2480-7 (2009) doi:10.1002/cbic.200900351
